Disease: Ataxia with isolated vitamin E deficiency (AVED)
KEGG disease H00981
Also called: Friedreich-like ataxia
Category: Inherited metabolic disorder

Ataxia with isolated vitamin E deficiency (AVED) is a rare autosomal recessive neurodegenerative disease caused by mutations in the alpha tocopherol transfer protein (TTPA) gene. It causes ataxia and peripheral neuropathy that resembles Friedreich ataxia. AVED patients have markedly reduced plasma levels of vitamin E.

Genes:
  TTPA (alpha tocopherol transfer protein)

Parent group:
  Spinocerebellar degeneration

Classification:
  Human diseases in ICD-11 classification > 05 Endocrine, nutritional or metabolic diseases > Nutritional disorders > Undernutrition > 5B58  Vitamin E deficiency

Comment:
  Friedreich ataxia is described in H00067. [DS:H00067]

Cross-references:
  ICD-11: 5B58
  MeSH: C535393
  OMIM: 277460

References:
  Doria-Lamba L et al. Efficacious vitamin E treatment in a child with ataxia with isolated vitamin E deficiency. Eur J Pediatr 165:494-5 (2006) doi:10.1007/s00431-006-0085-4
